MNXR198236: UDP-glucose:pelargonidin 3-O-rutinoside 5-O-beta-D-glucosyltransferase

Reaction: UDP + Pelargonidin 3-rutinoside-5-glucopyranoside + H(+) = UDP-alpha-D-glucose + Pelargonidin 3-O-rutinoside
Mass and charge balanced.
Compounds:
- UDP (MNXM1102128; chebi:58223), C9H11N2O12P2, charge -3, SMILES O=C1C=CN([C@@H]2O[C@H](COP(=O)([O-])OP(=O)([O-])[O-])[C@@H](O)[C@H]2O)C(=O)N1
- Pelargonidin 3-rutinoside-5-glucopyranoside (MNXM1371883; seedM:cpd09276), C33H40O19, charge 0, SMILES C[C@@H]1OC(OC[C@@H]2OC(OC3=C(C4=CC=C(O)C=C4)OC4=CC(=O)C=C(OC5O[C@H](CO)[C@@H](O)[C@H](O)[C@H]5O)C4=C3)[C@@H](O)[C@H](O)[C@H]2O)[C@H](O)[C@H](O)[C@H]1O
- H(+) (MNXM1; mnx:PROTON), H, charge 1, SMILES [H+]
- UDP-alpha-D-glucose (MNXM1364019; chebi:58885), C15H22N2O17P2, charge -2, SMILES O=C1C=CN([C@@H]2O[C@H](COP(=O)([O-])OP(=O)([O-])O[C@H]3O[C@H](CO)[C@@H](O)[C@H](O)[C@H]3O)[C@@H](O)[C@H]2O)C(=O)N1
- Pelargonidin 3-O-rutinoside (MNXM1368878; seedM:cpd09275), C27H30O14, charge 0, SMILES C[C@@H]1O[C@@H](OC[C@H]2O[C@@H](OC3=C(C4=CC=C(O)C=C4)OC4=CC(O)=CC(=O)C4=C3)[C@H](O)[C@@H](O)[C@@H]2O)[C@H](O)[C@H](O)[C@H]1O
EC numbers: 2.4.1.116 (cyanidin 3-O-rutinoside 5-O-glucosyltransferase)

The same reaction in each source database:
- ModelSEED rxn04618 (UDP-glucose:pelargonidin 3-O-rutinoside 5-O-beta-D-glucosyltransferase; 5-O-beta-D-glucosyltransferase; R06803; UDP-glucose:pelargonidin 3-O-rutinoside; cyanidin-3-rhamnosylglucoside 5-O-glucosyltransferase): UDP-glucose + Pelargonidin 3-O-rutinoside = UDP + Pelargonidin 3-rutinoside-5-glucopyranoside
- ModelSEED rxn24469 (cyanidin-3-rhamnosylglucoside 5-O-glucosyltransferase; RXN-7832.c): Pelargonidin 3-O-rutinoside + UDP-GLUCOSE = UDP + Pelargonidin 3-rutinoside-5-glucopyranoside
